Caption: Proposed dual sites of action of AC7 in peptide (ACTH) synthesis and release. AC7 can participate in both the control of synthesis and release of ACTH. CRF (CRH) activates AC7 through a Gs-coupled mechanism and increases production of cAMP. The cAMP enhances the active state of both PKA and Epac2. PKA acts through its canonical CREB transcription activator pathway by phosphorylating CREB and translocating it to the nucleus to bind to its DNA promoter sequence. The binding of CREB to DNA is necessary but not sufficient to activate the transcription of POMC (the precursor to ACTH). The activation and DNA binding of Nur77 is a requirement for initiation of transcription. The phosphorylation and translocation of Nur77 to the nucleus, requires a coordinated interaction of ERK, PKA and CAMKII (; ). Two sites for Nur77-binding exist upstream of the POMC transcription initiation site, a Nur77-binding response element (NBRE), and a Nur response element (NurRE), and both need to be occupied by Nur77 to initiate the transcription of POMC. Once the POMC RNA is produced, it is translocated to the endoplasmic reticulum for protein synthesis, and the processing of the pre-propeptide (POMC) by proprotein convertase (PC1/3) into ACTH and the other POMC derived peptides. The ACTH has to be loaded into dense core vesicles which are generated by “budding” of the endoplasmic reticulum, and the “cargo” of these vesicles (ACTH) is then readied for release by a calcium-dependent mechanism through fusion with the cellular membrane. AC7 is integral in the process of loading and preparing vesicles for release. AC7 is located on the endoplasmic reticulum membrane where it can be activated by Gαq12. The activation of Gq12 by guanine nucleotide exchange is instigated by a sensor on the budding vesicle, SEC24. The cAMP produced by AC7 at this site can activate PKA (which is recruited to this site by an AKAP). PKA-dependent phosphorylation of an ill-defined substrate is then central to the process of release of the concentrated cargo by controlling the uncoating and separation of the maturing vesicles from the endoplasmic reticulum. This Figure was generated based on illustrations and information provided by , and .
Paper: The role of the type 7 adenylyl cyclase isoform in alcohol use disorder and depression. Boris Tabakoff, et al. Front Pharmacol. 2022;13:1012013. PMC9649618, F3
Pathway figure: The type 7 adenylyl cyclase isoform in alcohol use disorder and depression
